Metrnl regulates macrophages: signaling pathways and cellular crosstalk
Metrnl and macrophage polarization: role in skeletal muscle homeostasis and therapeutic potential. Bo Huang, et al. Front Immunol. 2026 Jun 18;17(NA). PMC13322843, F3

Metrnl regulates macrophages: signaling pathways and cellular crosstalk. Metrnl directly regulates macrophage polarization via multiple signaling pathways. On the one hand, Metrnl inhibits the UCHL1 and MAPK pathways, leading to downregulation of downstream NF-κB signaling; it also suppresses the β-catenin signaling pathway. These effects result in reduced secretion of pro-inflammatory cytokines (IL-1β, TNF-α, IL-6, iNOS) from M1-like macrophages. On the other hand, Metrnl activates the AMPK pathway, promoting M2-like macrophages to produce anti-inflammatory factors such as Arg-1, CD163, Mrc-1, and IL-10, while inhibiting the expression of IL-1β and TNF-α. Additionally, Metrnl induces M2-like macrophages to secrete more Metrnl, which contributes to tissue repair. Furthermore, Metrnl facilitates crosstalk between macrophages and various tissue cells, including eosinophils, vascular endothelial cells, cardiomyocytes, and muscle satellite cells

Automatic matches of the figure's words to Homo sapiens gene names (unchecked): METRNL, CCL3, KIT, CCL2, CD163, MRC1, ARG1, CTNNB1, STAT3, IGF1
